Organism: Homo sapiens

Components:
- CBX7 (Chromobox protein homolog 7, UniProt O95931)
- BMI1 (Polycomb complex protein BMI-1, UniProt P35226)
- PHC1 (Polyhomeotic-like protein 1, UniProt P78364)
- RING1 (E3 ubiquitin-protein ligase RING1, UniProt Q06587)

EC: 2.3.2.27
Evidence: biological system reconstruction evidence based on inference from background scientific knowledge used in manual assertion (ECO:0005547)
References: PMID 28087428, PMID 33202645, PMID 34009336, PMID 34680880, PMID 34659360

Complex: Polycomb repressive complex 1, RING1-PCGF4-CBX7-PHC1 variant
Complex Portal accession: CPX-7513
Also called: RING1A-BMI1-CBX7-PHC1 complex; cPRC1.4 complex; Canonical PRC1 complex

E3 ubiquitin-protein ligase that acts as a transcriptional repressor by mediating the monoubiquitination of Lys-119 of histone H2A, compacting chromatin, stalling RNA polymerase II and transcriptionally silencing genes. CBX7 plays a role in stem cell self-renewal.

Properties: The RING1 and PCGF components associate through extensive contacts between partially hydrophilic surfaces of their RING fingers, forming a heterodimeric RING ubiquitin ligase. The Ub-like motif in RING1 binds the CBX protein. Ub-like motifs of PCGF2/4 proteins bind PHC family members. PRC1 aggregates may form in a cooperativity-driven, hierarchical manner, for example through heterodimerization of RING1-RING2. MBT domain (IPR004092) proteins are often found associated with these complexes.

Gene Ontology: chromatin (GO:0000785); heterochromatin formation (GO:0031507); PRC1 complex (GO:0035102); negative regulation of DNA-templated transcription (GO:0045892); histone ubiquitin ligase activity (H2A-K119 specific) (GO:0140862)